# Ctsg
Organism: Mus musculus
Protein name: Cathepsin G

Receptors in cell-cell communication lists:
- F2r (Proteinase-activated receptor 1): listed by CellChatDB v2, NicheNet v1, OmniPath ligrecextra; PARs signalling; secreted signaling; KEGG: mmu04080; stimulation; PMID 10978167
- F2rl1 (Proteinase-activated receptor 2): listed by CellChatDB v2, NicheNet v1, OmniPath ligrecextra; PARs signalling; secreted signaling; KEGG: mmu04080; predicted; inhibition; PMID 10978167
- F2rl2 (Proteinase-activated receptor 3): listed by CellChatDB v2, NicheNet v1, OmniPath ligrecextra; PARs signalling; secreted signaling; KEGG: mmu04080; predicted; stimulation; PMID 11307827
- Fpr1 (N-formyl peptide receptor 1): listed by CellChatDB v2, ConnectomeDB2025, OmniPath ligrecextra; CTSG signalling; secreted signaling; inferred from the human pair; PMID 26516201, 15210802
- F2rl3 (Proteinase-activated receptor 4): listed by CellChatDB v2, OmniPath ligrecextra; PARs signalling; secreted signaling; KEGG: mmu04080; stimulation
- Cxcr4 (C-X-C chemokine receptor type 4): listed by NicheNet v1; predicted
- G3XA13: listed by OmniPath ligrecextra; stimulation
- Gp1ba (Platelet glycoprotein Ib alpha chain): listed by NicheNet v1; predicted
- Lrp1 (Prolow-density lipoprotein receptor-related protein 1): listed by NicheNet v1; predicted
- Met (Hepatocyte growth factor receptor): listed by Yuzwa 2016
- Pard3 (Partitioning defective 3 homolog): listed by CellChatDB v2; PARs signalling; secreted signaling; KEGG: mmu04080
- Sdc1 (Syndecan-1): listed by NicheNet v1; predicted
- Selplg (P-selectin glycoprotein ligand 1): listed by NicheNet v1; predicted
- Vcam1 (Vascular cell adhesion protein 1): listed by NicheNet v1; predicted